ASAH1
Organism: Homo sapiens
Identifier: Q13510
Protein name: Acid ceramidase

Regulation collected from pathway and interaction resources:
1. Signalling regulators without a cited paper, each activates ASAH1: ADRB2, CREB1, PTGER1 [Wang]; GNA11, GNAS [Cui2007, Wang]
2. Signalling regulators without a cited paper, each activates (majority of sources) or inhibits ASAH1: CFB [Cui2007, Wang]
3. Signalling regulators without a cited paper, each inhibits ASAH1: GNAI1 [Cui2007, Wang]; GNB1, GNGT1 [Wang]
4. CREB1 (Cyclic AMP-responsive element-binding protein 1) induces transcription of ASAH1 [NTNU.Curated; PMID 19298866]
5. E2F4 (Transcription factor E2F4) regulates transcription of ASAH1 [HTRIdb; PMID 17531812]
6. KLF6 (Krueppel-like factor 6) induces transcription of ASAH1 [TRRUST, DoRothEA confidence D; PMID 16500425]
7. TFE3 (Transcription factor E3) induces transcription of ASAH1 [GOA; PMID 21209915]
8. Binding partners, no direction known: CAP1 [Cui2007, Wang]; LPAR3 [Cui2007, Wang]; RAC1 [Cui2007, Wang]; SETDB1 [HPRD, SPIKE; PMID 16169070]; SMPD1 [Cui2007, HPRD, Wang; PMID 12815059]; SPHK1 [Cui2007, Wang]; TSC22D1 [HPRD, SPIKE; PMID 16169070]

Intercellular roles and location: extracellular, intracellular, receptor, secreted